Basal transcription factors
KEGG reference pathway map03022
Class: Genetic Information Processing > Transcription

[Orthologs on the map]
- cyclin-dependent kinase 7 (CDK7, K02202) [EC 2.7.11.22, 2.7.11.23]: human CDK7; budding yeast KIN28
- transcription initiation factor TFIID TATA-box-binding protein (TBP, tbp, K03120): human TBPL2, TBP, TBPL1; budding yeast SPT15
- transcription initiation factor TFII-I (TFII-I, GTF2I, K03121): human GTF2I, GTF2IRD1
- transcription initiation factor TFIIA large subunit (TFIIA1, GTF2A1, K03122): human GTF2A1L, GTF2A1; budding yeast TOA1
- transcription initiation factor TFIIA small subunit (TFIIA2, GTF2A2, K03123): human GTF2A2; budding yeast TOA2
- transcription initiation factor TFIIB (TFIIB, GTF2B, K03124): human GTF2B; budding yeast SUA7
- transcription initiation factor TFIID subunit 1 (TAF1, K03125) [EC 2.3.1.48, 2.7.11.1]: human TAF1L, TAF1
- transcription initiation factor TFIID subunit 12 (TAF12, K03126): human TAF12; budding yeast TAF12
- transcription initiation factor TFIID subunit 13 (TAF13, K03127): human TAF13; budding yeast TAF13
- transcription initiation factor TFIID subunit 2 (TAF2, K03128): human TAF2; budding yeast TAF2
- transcription initiation factor TFIID subunit 4 (TAF4, K03129): human TAF4, TAF4B
- transcription initiation factor TFIID subunit 5 (TAF5, K03130): human TAF5L, TAF5; budding yeast TAF5
- transcription initiation factor TFIID subunit 6 (TAF6, K03131): human TAF6L, TAF6; budding yeast TAF6
- transcription initiation factor TFIID subunit 7 (TAF7, K03132): human TAF7L, TAF7; budding yeast TAF7
- transcription initiation factor TFIID subunit 9B (TAF9B, TAF9, K03133): human TAF9B; budding yeast TAF9
- transcription initiation factor TFIID subunit 10 (TAF10, K03134): human TAF10; budding yeast TAF10
- transcription initiation factor TFIID subunit 11 (TAF11, K03135): human TAF11; budding yeast TAF11
- transcription initiation factor TFIIE subunit alpha (TFIIE1, GTF2E1, K03136): human GTF2E1; budding yeast TFA1
- transcription initiation factor TFIIE subunit beta (TFIIE2, GTF2E2, K03137): human GTF2E2; budding yeast TFA2
- transcription initiation factor TFIIF subunit alpha (TFIIF1, GTF2F1, K03138): human GTF2F1; budding yeast TFG1
- transcription initiation factor TFIIF subunit beta (TFIIF2, GTF2F2, K03139) [EC 5.6.2.-]: human GTF2F2; budding yeast TFG2
- transcription initiation factor TFIID/TFIIF subunit (TAF14, K03140): budding yeast TAF14
- transcription initiation factor TFIIH subunit 1 (TFIIH1, GTF2H1, K03141): human GTF2H1; budding yeast TFB1
- transcription initiation factor TFIIH subunit 2 (TFIIH2, GTF2H2, K03142): human GTF2H2, GTF2H2C, GTF2H2C_2; budding yeast SSL1
- transcription initiation factor TFIIH subunit 3 (TFIIH3, GTF2H3, K03143): human GTF2H3; budding yeast TFB4
- transcription initiation factor TFIIH subunit 4 (TFIIH4, GTF2H4, K03144): human GTF2H4; budding yeast TFB2
- cyclin H (CCNH, K06634): human CCNH; budding yeast CCL1
- CDK-activating kinase assembly factor MAT1 (MNAT1, K10842): human MNAT1; budding yeast TFB3
- DNA excision repair protein ERCC-3 (ERCC3, XPB, K10843) [EC 5.6.2.4]: human ERCC3; budding yeast SSL2
- DNA excision repair protein ERCC-2 (ERCC2, XPD, K10844) [EC 5.6.2.3]: human ERCC2; budding yeast RAD3
- TFIIH basal transcription factor complex TTD-A subunit (TTDA, GTF2H5, K10845): human GTF2H5; budding yeast TFB5
- transcription initiation factor TFIID subunit 9 (TAF9, K14535): human TAF9
- transcription initiation factor TFIID subunit 8 (TAF8, K14649): human TAF8; budding yeast TAF8
- transcription initiation factor TFIID subunit 3 (TAF3, K14650): human TAF3; budding yeast TAF3
- transcription initiation factor TFIID subunit 15 (TAF15, NPL3, K14651): human TAF15; budding yeast NPL3
- transcription initiation factor TFIID subunit 1, fungi type (TAF1, K23358) [EC 2.3.1.48]: budding yeast TAF1

[Related pathways]
- RNA polymerase (map03020)
- Nucleotide excision repair (map03420)

[Cross-references]
- GO: 0005668 0005669 0005672 0005673 0005674 0005675

[References]
- Thomas MC and Chiang CM. The general transcription machinery and general cofactors. Crit Rev Biochem Mol Biol 41:105-78 (2006) doi:10.1080/10409230600648736
- Martinez E. Multi-protein complexes in eukaryotic gene transcription. Plant Mol Biol 50:925-47 (2002) doi:10.1023/A:1021258713850
- Cler E et al. Recent advances in understanding the structure and function of general transcription factor TFIID. Cell Mol Life Sci 66:2123-34 (2009) doi:10.1007/s00018-009-0009-3
- Malik S and Roeder RG. Transcriptional regulation through Mediator-like coactivators in yeast and metazoan cells. Trends Biochem Sci 25:277-283 (2000) doi:10.1016/S0968-0004(00)01596-6
- PubMed ids linked to this entry: 10838567, 12516863, 16858867, 19308322
